2-n-Propyl-2-pentenoic acid
KEGG compound C16653
Also called: 2-En-valproic acid; 2-Ene-VPA

[Properties]
* Formula: C8H14O2
* Exact mass: 142.0994
* Mol weight: 142.20

[Reactions]
* Valproic acid <=> 2-n-Propyl-2-pentenoic acid (R08336)
* 2-n-Propyl-2-pentenoic acid <=> 3-Hydroxyvalproic acid (R08338)

[Pathways]
* Drug metabolism - cytochrome P450 (map00982)

[Classification]
* Lipids > FA  Fatty acyls > FA01 Fatty Acids and Conjugates > FA0102 Branched fatty acids

[Cross-references]
* CAS: 60218-41-9
* PubChem: 51090977
* ChEBI: 80639
* LIPIDMAPS: LMFA01030968
* J-GLOBAL: J362.528A
